Class: protein

Members:
Plasmodium falciparum 1-deoxy-D-xylulose 5-phosphate reductoisomerase
Plasmodium falciparum 2-C-methyl-D-erythritol 4-phosphate cytidylyltransferase
Plasmodium falciparum bifunctional farnesyl/geranylgeranyl diphosphate synthase

Target family: Isoprenoid biosynthesis enzymes